The CWI pathway transcriptional program
Regulation of Cell Wall Biogenesis in Saccharomyces cerevisiae: The Cell Wall Integrity Signaling Pathway. David E. Levin. Genetics. 2011 Dec;189(4):1145-1175. PMC3241422, F7

The CWI pathway transcriptional program. The majority of genes regulated by CWI signaling are under the control of the Rlm1 transcription factor, which is phosphorylated and activated by Mpk1. Among these genes is MLP1, which encodes a pseudokinase paralog of Mpk1. Using a mechanism that is independent of protein kinase catalytic activity, Mpk1, together with Mlp1, drive expression of a subset of cell wall stress-induced genes through the Swi4/Swi6 transcription factor (including FKS2).

Possible Homo sapiens genes, matched automatically to the figure's text: GSC2
